Participants:
- (5S)-hydroperoxy-(6E,8Z,11Z,14Z)-eicosatetraenoate [5(S)-HPETE(1−)]: CHEBI:57450; formula C20H31O4, charge -1; SMILES CCCCC/C=C\C/C=C\C/C=C\C=C\[C@H](CCCC(=O)[O-])OO
- 7R-hydroxy-5S,6S-epoxy-(8Z,11Z,14Z)-eicosatrienoate [(7R)-hydroxy-(5S,6S)-epoxy-(8Z,11Z,14Z)-icosatrienoate]: CHEBI:77919; formula C20H31O4, charge -1; SMILES CCCCC/C=C\C/C=C\C/C=C\[C@H](O)[C@H]1O[C@H]1CCCC(=O)[O-]
Reaction SMILES (left to right): CCCCC/C=C\C/C=C\C/C=C\C=C\[C@H](CCCC(=O)[O-])OO>>CCCCC/C=C\C/C=C\C/C=C\[C@H](O)[C@H]1O[C@H]1CCCC(=O)[O-]
Status: approved, chemically balanced.

Enzymes curated in Swiss-Prot (3 proteins, 3 organisms):
- Homo sapiens (Human): ALOXE3, Hydroperoxide isomerase ALOXE3 (Q9BYJ1; physiological direction left-to-right; experimental; PMID:17045234)
- Mus musculus (Mouse): Aloxe3, Hydroperoxide isomerase ALOXE3 (Q9WV07; physiological direction left-to-right; experimental; PMID:17045234)
- Rattus norvegicus (Rat): Aloxe3, Hydroperoxide isomerase ALOXE3 (D3ZKX9; physiological direction left-to-right; by similarity)

Literature: PMID:17045234

These participants make up RHEA:41251: (5S)-hydroperoxy-(6E,8Z,11Z,14Z)-eicosatetraenoate = 7R-hydroxy-5S,6S-epoxy-(8Z,11Z,14Z)-eicosatrienoate
Gene Ontology function: GO:0106255 hydroperoxy icosatetraenoate isomerase activity
Specific form of: a hydroperoxyeicosatetraenoate = a hydroxy-epoxy-eicosatetraenoate (RHEA:55560)
